# The Endoplasmic Reticular Retrotranslocon (ER-RT) Family (TC 3.A.16)

Transporter Classification Database family. Class 3: Primary Active Transporters; subclass 3.A: P-P-bond-hydrolysis-driven transporters. Superfamily: AAA-ATPase Superfamily. 6 transport systems.

3.A.16.1.1  Mammalian ER retrotranslocon. The Grp170 protein plays a role during ERAD, positioning this client-release factor at the retrotranslocation site, allowing a mechanism to couple client release from BiP and retrotranslocation (Inoue and Tsai, 2016). The cryo-EM structure of the ERAD protein channel, formed by tetrameric human Derlin-1, has been solved (Rao et al. 2021). The structure shows that Derlin-1 forms a homotetramer that encircles a large tunnel traversing the ER membrane. The tunnel has a diameter of about 12 to 15 angstroms, large enough to allow an α-helix to pass through. The structure shows a lateral gate within the membrane, providing access of transmembrane proteins to the tunnel. Thus, Derlin-1 forms a protein channel for translocation of misfolded proteins. This structure is different from the monomeric yeast Derlin structure previously reported, which forms a semichannel with another protein (Rao et al. 2021).
Example: ER retrotranslocon of Homo sapiens (1) p97 ATPase (valosin-containing protein, VCP) (P55072) (2) Derlin-1 (NP_077271) (3) VIMP (AAT46592) (4) Ufd1 (Q541A5) (5) Npl4 (Q8TAT6) (6) gpUS11 (glycoprotein precursor) of HCMV (Q8UZK5) [Animals]
Substrates: protein
Proteins: VCP (P55072) - Transitional endoplasmic reticulum ATPase - Homo sapiens (Human) - Cytoplasm; UFD1 (Q541A5) - Ubiquitin fusion degradation 1-like aka ufd1 - Homo sapiens (Human) - 1 TMS - Endoplasmic reticulum membrane / Multi-pass membrane protein; SELENOS (Q6GYA4) - VimP - Homo sapiens (Human) - 1 TMS - Endoplasmic reticulum membrane / Multi-pass membrane protein; NPLOC4 (Q8TAT6) - Nuclear protein localization protein 4 homolog - Homo sapiens (Human) - Cytoplasm; US11 (Q8UZK5) - Unique short US11 glycoprotein - Human cytomegalovirus (strain Towne) (HHV-5) (Human herpesvirus 5); DERL1 (Q9BUN8) - Derlin-1 - Homo sapiens (Human) - 4 TMS - Endoplasmic reticulum membrane / Multi-pass membrane protein
Structures: 3EBB, 3HU1, 3HU2, 3HU3, 3QC8, 3QQ7, 3QQ8, 3QWZ, 3TIW, 4KDI, 4KDL, 4KLN, 4KO8, 4KOD, 4P0A, 5B6C, 5C18, 5C19, 5C1A, 5C1B, 5DYG, 5DYI, 5EPP, 5FTJ, 5FTK, 5FTL, 5FTM, 5FTN, 5GLF, 5IFS, 5IFW, 5KIW, 5KIY, 5X4L, 6G2V, 6G2W, 6G2X, 6G2Y, 6G2Z, 6G30, 6HD0, 6MCK
OMIM: 167320, 601023, 608813, 606590
PMIDs: 10931946, 14702039, 15164053, 15489334, 12665801, 15362974, 15456787, 15215856, 16289116, 16212419, 15592455, 16186510, 16186509, 16513638, 16449189, 16968747, 17525332, 18187866, 18656546, 18691976, 19413330, 19818707, 19369195, 19690332, 15034582, 15732117, 16247064, 12975309, 15215855, 16055502, 18669648, 11181995, 10819331, 17974005, 11574150
Pfam: PF00004, PF02933, PF02359, PF09336, PF04511, PF06936, PF03152, PF05021, PF05020, PF08001

3.A.16.1.2  ER retrotranslocon for misfolded luminal ER proteins. Uses the ERAD-associated E3 ubiquitin-protein ligase, Hrd1p, which promotes polypeptide movement through the ER membrane (Carvalho et al., 2010; Bolte et al., 2011). As determined by cryoEM, Hrd1 is an 8 TMS dimer that associates with Hrd3 on the luminal side of the ER membrane to seal the channel used for protein retrotranslocation (Schoebel et al., 2017). The protein-conducting channel, Hrd1, is a ubiquitin ligase that serves as the transmembrane channel (Wu and Rapoport, 2018). The Cdc48/p97 ATPase pulls the unfolded substrate through the channel, out of the membrane. Cdc48 has a central pore, and the substrate protein passes from the cis side to the trans side (Wu and Rapoport, 2018). Otu1, ubiquitin thio ligase, partially de-ubiquitinates the substrate protein. The E3 ubiquitin-protein ligase accepts ubiquitin specifically from endoplasmic reticulum-associated UBC6 and UBC7 E2 ligases, and transfers it to substrates, promoting their degradation. It mediates the degradation of a broad range of substrates, including endoplasmic reticulum membrane proteins, soluble nuclear proteins and soluble cytoplasmic proteins. The DOA10 ubiquitin ligase complex is part of the ERAD-C pathway responsible for the rapid degradation of membrane proteins with misfolded cytoplasmic domains (Ravid et al., 2006). The 3-D structure of the Hrd1 complex (including Hrd1, Hrd3, Der1, Usa1 and Yos9) has been solved (Wu et al. 2020). It mediates the retrotranslocation of the polypeptide into the cytosol, which it is polyubiqutinated, extracted from the membrane by the Cdc48 ATPase complex and degraded by a proteosome. The importance of Hrd1 complex integrity during ERAD, suggests that allosteric interactions between transmembrane domains regulate Hrd1 complex formation (Nakatsukasa et al. 2022).
Example: ER retrotranslocon of Saccharomyces cerevisiae (1) Cdc48 ATPase (NP_010157) (2) Der1 or Dfm1 (NP_009760 or P38307) (see TC family 9.B.104 for recent observations) (3) Npl4 (P33755) (4) Hrd1p (ERAD-associated E2 ubiquitin-protein ligase) (5-6 N-terminal TMSs) (Q08109) (5) 2TMS Hrd3p (Q05787) (6) 3TMS Usa1p (E7KSD5) (7) Uba1 (E7LWL7) (8) Ubc1 (E7Q288) (9) Ubc6 (E7NGV2) (10) Ubc7 (C8ZEM9) (11) Ufd1 (C8Z8U3) (12) DOA10 (P40318) (13) OTU1 (P43558 (14) OS-9 homolog (Q99220) (15) Deerlin 1-like protein, Dfm1, rhomboid-like protein (Q12743). [Yeast]
Substrates: protein
Proteins: CDC48 (P25694) - AAA family ATPase involved in ubiquitin-mediated protein degradation CDC48 - Saccharomyces cerevisiae (strain ATCC 204508 / S288c) (Baker's yeast); NPL4 (P33755) - Nuclear protein localization protein 4 - Saccharomyces cerevisiae (strain ATCC 204508 / S288c) (Baker's yeast) - Cytoplasm / Peripheral membrane protein / Cytoplasmic side; DER1 (P38307) - Degradation in the endoplasmic reticulum protein 1 - Saccharomyces cerevisiae (strain ATCC 204508 / S288c) (Baker's yeast); HRD1 (Q08109) - ERAD-associated E3 ubiquitin-protein ligase HRD1 - Saccharomyces cerevisiae (strain ATCC 204508 / S288c) (Baker's yeast); HRD3 (Q05787) - ERAD-associated E3 ubiquitin-protein ligase component HRD3 - Saccharomyces cerevisiae (strain ATCC 204508 / S288c) (Baker's yeast); E7KSD5 - Usa1p - Saccharomyces cerevisiae; E7LWL7 - Uba1p - Saccharomyces cerevisiae; E7Q288 - Ubc1p - Saccharomyces cerevisiae (strain FostersB) (Baker's yeast); E7NGV2 - Ubc6p - Saccharomyces cerevisiae; C8ZEM9 - Ubc7p - Saccharomyces cerevisiae; C8Z8U3 - Ufd1p - Saccharomyces cerevisiae; YOS9 (Q99220) - Protein OS-9 homolog - Saccharomyces cerevisiae (strain ATCC 204508 / S288c) (Baker's yeast) - 1 TMS - Endoplasmic reticulum membrane / Peripheral membrane protein / Lumenal side; OTU1 (P43558) - Ubiquitin thioesterase OTU1 - Saccharomyces cerevisiae (strain ATCC 204508 / S288c) (Baker's yeast); SSM4 (P40318) - ERAD-associated E3 ubiquitin-protein ligase DOA10 - Saccharomyces cerevisiae (strain ATCC 204508 / S288c) (Baker's yeast); DFM1 (Q12743) - DER1-like family member protein 1 - Saccharomyces cerevisiae (strain ATCC 204508 / S288c) (Baker's yeast)
Structures: 6OA9, 6OAA, 6OAB, 6OMB, 6OPC, 6JWH, 6JWI, 6JWJ, 6VJZ, 6VK0, 2M6M, 3BY4, 3C0R, 4KDI, 4KDL, 5V7V, 6VJY, 6VK1, 6VK3, 5V6P, 2YMA
PMIDs: 1860879, 9169867, 11733065, 11598205, 11813000, 11740563, 11847109, 14562106, 12872131, 15258615, 15665377, 16427015, 17330950, 17287358, 17563356, 18407956, 8631297, 7975899, 7813418, 10847680, 15093775, 16847258, 8930904, 8212898, 11739805
Pfam: PF00004, PF02933, PF02359, PF04511, PF05021, PF05020

3.A.16.1.3  ERAD system in the endoplasmic reticulum of the malaria parasite, Plasmodium falciparum (Spork et al. 2009)
Example: The ERAD system of Plasmodium falciparum Cdc48 (828aas) (C6KT34) Der1-1 (212aas) (C7SP48) Der1-2 (263aas) (Q8IJ82) Hrd1 (510aas) (Q8ILM8) Hrd3 (807aas) (O77341) Nlp4 (531aas) (Q81426) Ub (381aas) (Q7KQK2) Uba1 (1,140aas) (Q815F9) Uba2 (688aas) (Q81553) Ubc (147aas) (Q81607) Ufd1 (282aas) (Q8ILR6) [Alveolata]
Substrates: protein
Proteins: PF3D7_0619400 (C6KT34) - Cell division cycle protein 48 homologue, putative - Plasmodium falciparum (isolate 3D7); C7SP48 - Host specific Der1-1 protein - Plasmodium falciparum - 5 TMS; Der1-2 (Q8IJ82) - DER1-like protein, putative - Plasmodium falciparum (isolate 3D7) - 4 TMS; HRD1 (Q8ILM8) - Putative uncharacterized protein - Plasmodium falciparum (isolate 3D7) - 7 TMS; PF3D7_0313100 (O77341) - SEL-1 like protein - Plasmodium falciparum (isolate 3D7); PfpUB (Q7KQK2) - Polyubiquitin - Plasmodium falciparum (isolate 3D7); PF3D7_1418000 (Q8ILR6) - Ubiquitin fusion degradation protein UFD1, putative - Plasmodium falciparum (isolate 3D7); PF3D7_1225800 (Q8I5F9) - Ubiquitin-activating enzyme E1, putative - Plasmodium falciparum (isolate 3D7) - 2 TMS; NPL4 (Q8I426) - Nuclear pore associated protein (NLP4), putative - Plasmodium falciparum (isolate 3D7); UBA2 (Q8I553) - Ubiquitin-activating enzyme, putative - Plasmodium falciparum (isolate 3D7); PF3D7_1203900 (Q8I607) - Ubiquitin conjugating enzyme E2, putative - Plasmodium falciparum (isolate 3D7)

3.A.16.1.4  ERAD-L retrotranslocon system. SEL1L-dependent substrates require Derlin2/3 and Herp1/2 regardless of their soluble or transmembrane nature. The ERAD-L substrates take several routes to the cytosol. The HRD1-engaged route 1 requires SEL1L, Derlin2 or Derlin3, and Herp1 or Herp2 (Sugimoto et al. 2017). The nucleotide exchange factor, Grp170, a homolog of HSP70 proteins, plays a role in this ERAD pathway (Inoue and Tsai 2016).
Example: ERAD-L of Homo sapiens HRD1 (E3) - SYVN1 of 617 aas and 6 N-terminal TMSs (Q86TM6) gp87 (E3) - G-protein coupled receptor 87, GPR87; GPR95 of 358 aas and 7 TMSs (Q9BY21) SEL1L - protein Sel-1 homolog, a partner of HRD1 of 794 aas and 3 TMSs, 1 N-terminal and 2 C-terminal (Q9UBV2) Grp170 - homologous to heat shock proteins, Hsp70 (TC# 1.A.33) (Q9Y4L1) Derlin 2 (DRL2) of 239 aas and 4 - 5 TMSs (Q9GZP9) Derlin 3 (DRL3) of 235 aas and 5 TMSs (Q96Q80) HERP 1, 337 aas with a C-terminal hydrophobic region that could be transmembrane (Q9UBP5) HERP 2, 304 aas with a C-terminal hydrophobic region that could be transmembrane (Q9Y5J3)
Substrates: protein polypeptide chain
Proteins: SYVN1 (Q86TM6) - E3 ubiquitin-protein ligase synoviolin - Homo sapiens (Human) - 6 TMS; GPR87 (Q9BY21) - G protein-coupled receptor 87 - Homo sapiens (Human) - 7 TMS; SEL1L (Q9UBV2) - Protein sel-1 homolog 1 - Homo sapiens (Human) - 2 TMS; HYOU1 (Q9Y4L1) - Hypoxia up-regulated protein 1 - Homo sapiens (Human) - 2 TMS; DERL2 (Q9GZP9) - Derlin-2 - Homo sapiens (Human) - 3 TMS; DERL3 (Q96Q80) - Derlin-3 - Homo sapiens (Human) - 5 TMS; HEY2 (Q9UBP5) - Hairy/enhancer-of-split related with YRPW motif protein 2 - Homo sapiens (Human); HEY1 (Q9Y5J3) - Hairy/enhancer-of-split related with YRPW motif protein 1 - Homo sapiens (Human)
Structures: 6A3Z, 2DB7

3.A.16.1.5  The ER-associated degradation (ERAD) pathway of 47 proteins (Liu and Li 2014).
Example: ERAD of Arabidopsis thaliana
Substrates: protein
Proteins: HRD1A (Q9LW77) - ERAD-associated E3 ubiquitin-protein ligase HRD1A - Arabidopsis thaliana (Mouse-ear cress) - 6 TMS; HRD1B (Q6NPT7) - ERAD-associated E3 ubiquitin-protein ligase HRD1B - Arabidopsis thaliana (Mouse-ear cress) - 6 TMS - Endoplasmic reticulum membrane / Multi-pass membrane protein; HRD3A (Q9LM25) - ERAD-associated E3 ubiquitin-protein ligase component HRD3A - Arabidopsis thaliana (Mouse-ear cress) - 3 TMS - Endoplasmic reticulum membrane / Single-pass membrane protein; HRD3B (Q9C6B6) - ERAD-associated E3 ubiquitin-protein ligase component HRD3B - Arabidopsis thaliana (Mouse-ear cress); OS9 (Q8GWH3) - Protein OS-9 homolog - Arabidopsis thaliana (Mouse-ear cress) - 1 TMS - Endoplasmic reticulum; DER1 (Q8VZU9) - Derlin-1 - Arabidopsis thaliana (Mouse-ear cress) - 5 TMS; DER2.1 (Q8VZ96) - Derlin-2.1 - Arabidopsis thaliana (Mouse-ear cress) - 6 TMS - Endoplasmic reticulum membrane / Multi-pass membrane protein; UBC32 (Q9LSP7) - Ubiquitin-conjugating enzyme E2 32 - Arabidopsis thaliana (Mouse-ear cress) - 2 TMS - Membrane / Single-pass membrane protein; UBC33 (Q9FK29) - Probable ubiquitin-conjugating enzyme E2 33 - Arabidopsis thaliana (Mouse-ear cress) - 2 TMS; UBC34 (Q9SHI7) - Ubiquitin-conjugating enzyme E2 34 - Arabidopsis thaliana (Mouse-ear cress) - 2 TMS; MNS4 (Q9FG93) - Alpha-mannosidase I MNS4 - Arabidopsis thaliana (Mouse-ear cress) - 1 TMS - Endoplasmic reticulum membrane / Single-pass type II membrane protein; MNS5 (Q9SXC9) - Alpha-mannosidase I MNS5 - Arabidopsis thaliana (Mouse-ear cress) - Endoplasmic reticulum membrane / Single-pass type II membrane protein; SUD1 (F4JKK0) - Probable E3 ubiquitin ligase SUD1 - Arabidopsis thaliana (Mouse-ear cress) - 14 TMS; AT4G32670 (F4JV39) - RING/FYVE/PHD zinc finger superfamily protein - Arabidopsis thaliana (Mouse-ear cress) - 16 TMS; RMA1 (O64425) - E3 ubiquitin-protein ligase RMA1 - Arabidopsis thaliana (Mouse-ear cress) - 2 TMS - Endoplasmic reticulum membrane / Single-pass type IV membrane protein; RMA2 (P93030) - E3 ubiquitin-protein ligase RMA2 - Arabidopsis thaliana (Mouse-ear cress) - 2 TMS - Endoplasmic reticulum membrane / Single-pass type IV membrane protein; PUX2 (Q9ZU93) - Plant UBX domain-containing protein 2 - Arabidopsis thaliana (Mouse-ear cress) - Membrane / Peripheral membrane protein; PUX3 (Q9SUG6) - Plant UBX domain-containing protein 3 - Arabidopsis thaliana (Mouse-ear cress); PUX4 (Q8RWU7) - Plant UBX domain-containing protein 4 - Arabidopsis thaliana (Mouse-ear cress); PUX5 (Q7Y175) - Plant UBX domain-containing protein 5 - Arabidopsis thaliana (Mouse-ear cress); PUX6 (F4IXN6) - Plant UBX domain-containing protein 6 - Arabidopsis thaliana (Mouse-ear cress); PUX7 (Q94JZ8) - Plant UBX domain-containing protein 7 - Arabidopsis thaliana (Mouse-ear cress); PUX8 (F4JPR7) - Plant UBX domain-containing protein 8 - Arabidopsis thaliana (Mouse-ear cress); PUX9 (Q4V3D3) - Plant UBX domain-containing protein 9 - Arabidopsis thaliana (Mouse-ear cress); PUX10 (Q9M0N1) - Plant UBX domain-containing protein 10 - Arabidopsis thaliana (Mouse-ear cress) - 1 TMS; PUX11 (Q9ZW74) - Plant UBX domain-containing protein 11 - Arabidopsis thaliana (Mouse-ear cress) - 1 TMS; PUX12 (Q9LUG7) - Plant UBX domain-containing protein 12 - Arabidopsis thaliana (Mouse-ear cress); PUX13 (Q9C5G7) - Plant UBX domain-containing protein 13 - Arabidopsis thaliana (Mouse-ear cress) - 1 TMS; PUX14 (P0DKI4) - Putative plant UBX domain-containing protein 14 - Arabidopsis thaliana (Mouse-ear cress); PUX15 (Q94HV8) - Putative plant UBX domain-containing protein 15 - Arabidopsis thaliana (Mouse-ear cress); CDC48A (P54609) - Cell division control protein 48 homolog A - Arabidopsis thaliana (Mouse-ear cress); CDC48B (Q9ZPR1) - Cell division control protein 48 homolog B - Arabidopsis thaliana (Mouse-ear cress) - 1 TMS - Nucleus; CDC48C (Q9SS94) - Cell division control protein 48 homolog C - Arabidopsis thaliana (Mouse-ear cress); NPL4A (O82264) - NPL4-like protein A - Arabidopsis thaliana (Mouse-ear cress); NPL4B (Q9LYC2) - NPL4-like protein B - Arabidopsis thaliana (Mouse-ear cress); RMA3 (Q8GUK7) - E3 ubiquitin-protein ligase RMA3 - Arabidopsis thaliana (Mouse-ear cress) - 2 TMS; PUX1 (Q9LK22) - Plant UBX domain-containing protein 1 - Arabidopsis thaliana (Mouse-ear cress) - Cytoplasm; UFD1B (A8MQW3) - Ubiquitin fusion degradation protein 1 B - Arabidopsis thaliana (Mouse-ear cress) - 1 TMS; UFD1C (Q8W570) - Ubiquitin fusion degradation protein 1 C - Arabidopsis thaliana (Mouse-ear cress) - 1 TMS; AT2G29070 (Q6NLS0) - At2g29070 - Arabidopsis thaliana (Mouse-ear cress); PNG1 (Q9FGY9) - Peptide-N(4)-(N-acetyl-beta-glucosaminyl)asparagine amidase - Arabidopsis thaliana (Mouse-ear cress) - 1 TMS - Cytoplasm; RAD23A (Q84L32) - Probable ubiquitin receptor RAD23a - Arabidopsis thaliana (Mouse-ear cress); Q48L33 - Hydrolase, TatD family - Pseudomonas savastanoi pv. phaseolicola (strain 1448A / Race 6); RAD23C (Q84L31) - Ubiquitin receptor RAD23c - Arabidopsis thaliana (Mouse-ear cress); RAD23D (Q84L30) - Ubiquitin receptor RAD23d - Arabidopsis thaliana (Mouse-ear cress) - Nucleus; DER2.2 (Q9ZS88) - Derlin-2.2 - Arabidopsis thaliana (Mouse-ear cress) - 6 TMS - Endoplasmic reticulum membrane / Multi-pass membrane protein; PUB1 (Q9LF41) - Probable ubiquitin conjugation factor E4 - Arabidopsis thaliana (Mouse-ear cress) - 1 TMS
Structures: 6HD3, 6HD0, 1WF9

3.A.16.1.6  The yeast multicomponent mitochondrial outer membrane-associated protein degradation (MOM-PD) pathway. Maintaining the essential functions of mitochondria requires mechanisms to recognize and remove misfolded proteins (quality control pathways). Metzger et al. 2020 established temperature-sensitive (ts-) peripheral mitochondrial outer membrane (MOM) proteins as novel model QC substrates in Saccharomyces cerevisiae. The ts-proteins Sen2-1HA(ts) (P16658; 329 aas, 0 TMSs) and Sam35-2HA(ts) (P14693; 329 aas and 1 TMS) are degraded using the MOM-PD pathway involving the ubiquitin-proteasome system. Ubiquitination of Sen2-1HA(ts) is mediated by the ubiquitin ligase (E3) Ubr1, while Sam35-2HA(ts) is ubiquitinated primarily by San1. Mitochondria-associated degradation (MAD) of both substrates requires the SSA family of Hsp70s (e.g., P10591; 642 aas and 0 TMSs) and the Hsp40 Sis1 (P25294; 352 aas and 0 TMSs), providing evidence for chaperone involvement in MOM-PD. In addition to a role for the Cdc48-Npl4-Ufd1 AAA-ATPase complex (see TC# 3.A.16.1.2), Doa1 and a mitochondrial pool of the transmembrane Cdc48 adaptor, Ubx2, are implicated in their degradation. Thus, a unique QC pathway consists of a combination of cytosolic and mitochondrial factors and distinguishes it from other cellular QC pathways (Metzger et al. 2020). Nevertheless, most of the protein constituents have homologs in TC family 3.A.16.
Example: MOM-PD of Saccharomyces cerevisiae In addition to the Cdc48-Npl4-Ufd1 complex (see 3.A.16.1.2), the other consituents are: The SSA family Hsp70 protein, P10591 of 642 aas, 0 TMSs The Hsp40 homolog, Sis1 (P25294; 352 aas, 0 TMSs The Doa1 (UFD3, ZZZ4) protein (P36037; 715 aas, 0 TMSs) The ubiquitin ligase, Ubr1, Ptr1 (P19812; 1950 aas and 0-2 TMSs) The Cdc48 adaptor, Ubx2 or Sel1 (Q04228; 584 aas and possibly 3 TMSs in a 1 + 2 TMS arrangement) The San1 protein (P22470; 610 aas and 0 TMSs)
Substrates: protein
Proteins: SSA1 (P10591) - Heat shock protein SSA1 - Saccharomyces cerevisiae (strain ATCC 204508 / S288c) (Baker's yeast) - 1 TMS; SIS1 (P25294) - Protein SIS1 - Saccharomyces cerevisiae (strain ATCC 204508 / S288c) (Baker's yeast) - 1 TMS - Cytoplasm; DOA1 (P36037) - Protein DOA1 - Saccharomyces cerevisiae (strain ATCC 204508 / S288c) (Baker's yeast) - Nucleus; UBX2 (Q04228) - UBX domain-containing protein 2 - Saccharomyces cerevisiae (strain ATCC 204508 / S288c) (Baker's yeast) - 2 TMS; SAN1 (P22470) - Protein SAN1 - Saccharomyces cerevisiae (strain ATCC 204508 / S288c) (Baker's yeast)